# Cg1053 regulon

Organism: Corynebacterium jeikeium K411
Source: RegPrecise 3
Regulator type: Transcription factor
Regulation mode: activator
Size: 3 genes in 1 operons
Method: comparative genomics reconstruction; positions are relative to the first gene's start codon

Regulated operons:
- cg1054-cg1053-cg1053. Site: TTGCACAAGTCTTGCAA at -47 (score 5.7). Genes: cg1054 (jk1499): Predicted drug exporter; cg1053 (jk1500): Predicted drug resistance transcriptional regulator, TetR family; cg1053 (jk1501): Predicted drug resistance transcriptional regulator, TetR family.

Biological process: Multidrug resistance
Regulator family: TetR
Regulator locus tag: jk1501, jk1500
Regulog: Cg1053 - Corynebacteriaceae
